Type: protein
Organism: Homo sapiens

Curated causal relations that act on it:
1. RFX3 (Transcription factor RFX3) up-regulates the activity of [this protein] by binding.
  Evidence (PMID 23822649; Homo sapiens, basal cell): RFX3 acts as a transcriptional co-activator to [this protein] that enhances the expression of cilia-associated genes. [this protein] is an important regulator of cilia gene expression during ciliated cell differentiation, with RFX3 as a transcriptional co-activator to [this protein], helping to induce the expression of cilia genes in the process of ciliated cell differentiation of basal/progenitor cells.

Regulated entity: FOXJ1
Identifier: Q92949
Protein name: Forkhead box protein J1